gnrhr3 (ZFIN:ZDB-GENE-090128-1)
GO-CAM causal activity model. Organism: Danio rerio.

Annotated activities:
- gnrhr3 has gonadotropin-releasing hormone receptor activity [direct assay: PMID 21669817]
- gnrhr3 acts causally upstream of or within G protein-coupled receptor signaling pathway [direct assay: PMID 21669817]